Biosynthesis of secondary metabolites (part 6 of 29)
KEGG reference pathway map01110

C5 isoprenoid biosynthesis, non-mevalonate pathway (module M00096):
8. Isopentenyl diphosphate <=> Dimethylallyl diphosphate. Reaction R01123 (idi), as in step 11 of module M00849.

Nogalavinone/aklavinone biosynthesis, deoxynogalonate/deoxyaklanonate => nogalavinone/aklavinone (module M00781):
1. Deoxynogalonate <=> Nogalonate. Reaction R09327: Deoxynogalonate + Oxygen <=> Nogalonate + H2O [EC 1.13.12.22]. Catalysed by deoxynogalonate / 12-deoxyaklanonic acid monooxygenase (snoaB, dnrG, K15941).
2. Nogalonate <=> Methyl nogalonate. Reaction R06675: Nogalonate + S-Adenosyl-L-methionine <=> Methyl nogalonate + S-Adenosyl-L-homocysteine [EC 2.1.1.-]. Catalysed by O-methyltransferase / aklanonic acid methyltransferase (snoaC, dnrC, K15942).
3. Reaction R09328: Methyl nogalonate <=> Nogalaviketone [EC 5.5.1.26]. Catalysed by nogalonic acid methyl ester cyclase / aklanonic acid methyl ester cyclase (snoaL, dnrD, K15943).
4. Nogalaviketone <=> Nogalavinone. Reaction R09329: Nogalaviketone + NADPH + H+ <=> Nogalavinone + NADP+ [EC 1.1.1.-]. Catalysed by nogalaviketone/aklaviketone reductase (snoaF, dnrE, K15944).
5. New starting compound: 12-Deoxyaklanonic acid <=> Aklanonate. Reaction R06679: 12-Deoxyaklanonic acid + Oxygen <=> Aklanonate + H2O [EC 1.13.12.-]. Catalysed by deoxynogalonate / 12-deoxyaklanonic acid monooxygenase (snoaB, dnrG, K15941).
6. Aklanonate <=> Methyl aklanonate. Reaction R06680: Aklanonate + S-Adenosyl-L-methionine <=> Methyl aklanonate + S-Adenosyl-L-homocysteine [EC 2.1.1.288]. Catalysed by O-methyltransferase / aklanonic acid methyltransferase (snoaC, dnrC, K15942).
7. Reaction R06681: Methyl aklanonate <=> Aklaviketone [EC 5.5.1.23]. Catalysed by nogalonic acid methyl ester cyclase / aklanonic acid methyl ester cyclase (snoaL, dnrD, K15943).
8. Aklaviketone <=> Aklavinone. Reaction R06682: Aklaviketone + NADPH + H+ <=> Aklavinone + NADP+ [EC 1.1.1.362]. Catalysed by nogalaviketone/aklaviketone reductase (snoaF, dnrE, K15944).

Tetracenomycin C/8-demethyltetracenomycin C biosynthesis, tetracenomycin F2 => tetracenomycin C/8-demethyltetracenomycin C (module M00783):
1. Tetracenomycin F2 <=> Tetracenomycin F1. Reaction R06699: Tetracenomycin F2 <=> Tetracenomycin F1 + H2O [EC 4.2.1.154]. Catalysed by tetracenomycin F2 cyclase (tcmI, K15968).
2. Tetracenomycin F1 <=> Tetracenomycin D3. Reaction R06700: Tetracenomycin F1 + Oxygen <=> Tetracenomycin D3 + H2O [EC 1.13.12.21]. Catalysed by tetracenomycin F1 monooxygenase (tcmH, K15969).
3. Reaction R06701: Tetracenomycin D3 <=> Tetracenomycin B3. Catalysed by multifunctional cyclase / dehydratase / O-methyltransferase (tcmN, K15886).
4. Reaction R06702: Tetracenomycin B3 <=> Tetracenomycin E. Catalysed by 8-O-methyltransferase (tcmO, K15970).
5. Tetracenomycin E <=> Tetracenomycin A2. Reaction R06703: Tetracenomycin E + S-Adenosyl-L-methionine <=> Tetracenomycin A2 + S-Adenosyl-L-homocysteine [EC 2.1.1.-]. Catalysed by O-methyltransferase (tcmP, elmP, K15971).
6. Tetracenomycin A2 <=> Tetracenomycin C. Reaction R06704: Tetracenomycin A2 + 2 Oxygen + H2O + 2 NADPH + 2 H+ <=> Tetracenomycin C + 2 NADP+ + 2 H2O [EC 1.14.13.200]. Catalysed by tetracenomycin A2 monooxygenase-dioxygenase (tcmG, elmG, K15972).
7. From the product of step 3: Tetracenomycin B3 <=> Tetracenomycin B2. Reaction R06713: S-Adenosyl-L-methionine + Tetracenomycin B3 <=> S-Adenosyl-L-homocysteine + Tetracenomycin B2 [EC 2.1.1.-]. Catalysed by O-methyltransferase (tcmP, elmP, K15971).
8. Tetracenomycin B2 <=> 8-Demethyltetracenomycin C. Reaction R10954: Tetracenomycin B2 + 2 Oxygen + H2O + 2 NADPH + 2 H+ <=> 8-Demethyltetracenomycin C + 2 NADP+ + 2 H2O [EC 1.14.13.200]. Catalysed by tetracenomycin A2 monooxygenase-dioxygenase (tcmG, elmG, K15972).

Tylosin biosynthesis, methylmalonyl-CoA + malonyl-CoA => tylactone => tylosin (module M00773):
1. Methylmalonyl-CoA + Malonyl-CoA <=> Tylactone. Reaction R06448: 5 Methylmalonyl-CoA + 2 Malonyl-CoA + (2S)-Ethylmalonyl-CoA + 7 NADPH + 7 H+ <=> 8 CoA + Tylactone + 8 CO2 + 3 H2O + 7 NADP+. Catalysed by tylactone synthase 1 (tylG1, K15988); tylactone synthase 2 (tylG2, K24555); tylactone synthase 3 (tylG3, K24556); tylactone synthase 4 (tylG4, K24557); tylactone synthase 5 (tylG5, K24558).
2. Tylactone <=> 5-O-beta-D-Mycaminosyltylactone. Reaction R06450: Tylactone + dTDP-D-mycaminose <=> 5-O-beta-D-Mycaminosyltylactone + dTDP [EC 2.4.1.316]. Catalysed by tylactone mycaminosyltransferase (tylMII, K15989); tylactone mycaminosyltransferase auxiliary protein (tylMIII, K15990).
3. 5-O-beta-D-Mycaminosyltylactone <=> 20-Oxo-5-O-beta-mycaminosyltylactone. Reaction R06449: 5-O-beta-D-Mycaminosyltylactone + 2 NADPH + 2 Oxygen + 2 H+ <=> 20-Oxo-5-O-beta-mycaminosyltylactone + 2 NADP+ + 3 H2O. Catalysed by cytochrome P450 TylI (tylI, CYP113B, K15992).
4. 20-Oxo-5-O-beta-mycaminosyltylactone <=> 5-O-beta-D-Mycaminosyltylonolide. Reaction R10656: 20-Oxo-5-O-beta-mycaminosyltylactone + 2 Reduced ferredoxin + 2 H+ + Oxygen <=> 5-O-beta-D-Mycaminosyltylonolide + 2 Oxidized ferredoxin + H2O [EC 1.14.15.34]. Catalysed by 20-oxo-5-O-mycaminosyltylactone 23-monooxygenase (tylHI, CYP105L1, K15991).
5. 5-O-beta-D-Mycaminosyltylonolide <=> Demethyllactenocin. Reaction R06451: 5-O-beta-D-Mycaminosyltylonolide + dTDP-6-deoxy-D-allose <=> Demethyllactenocin + dTDP [EC 2.4.1.317]. Catalysed by O-mycaminosyltylonolide 6-deoxyallosyltransferase (tylN, K15993).
6. Demethyllactenocin <=> Demethylmacrocin. Reaction R06452: Demethyllactenocin + dTDP-L-mycarose <=> Demethylmacrocin + dTDP [EC 2.4.1.318]. Catalysed by demethyllactenocin mycarosyltransferase (tylCV, K15994).
7. Demethylmacrocin <=> Macrocin. Reaction R02859: S-Adenosyl-L-methionine + Demethylmacrocin <=> S-Adenosyl-L-homocysteine + Macrocin [EC 2.1.1.102]. Catalysed by demethylmacrocin O-methyltransferase (tylE, K15995).
8. Macrocin <=> Tylosin. Reaction R02858: S-Adenosyl-L-methionine + Macrocin <=> S-Adenosyl-L-homocysteine + Tylosin [EC 2.1.1.101]. Catalysed by macrocin O-methyltransferase (tylF, K15996).

Chlortetracycline biosynthesis, pretetramide => chlortetracycline (module M00823):
1. Pretetramid <=> 6-Methylpretetramide. Reaction R09189 (oxyF), as in step 1 of module M00780.
2. 6-Methylpretetramide <=> 4-Hydroxy-6-methylpretetramide. Reaction R05463 (oxyE), as in step 2 of module M00780.
3. 4-Hydroxy-6-methylpretetramide <=> 4-Keto-anhydrotetracycline. Reaction R05462 (oxyL), as in step 3 of module M00780.
Alternative to steps 2-3: 6-Methylpretetramide => 4-Keto-anhydrotetracycline. Reaction R09190 (oxyL), as in the alternative to steps 2-3 of module M00780.
4. 4-Keto-anhydrotetracycline <=> 4-Amino-anhydrotetracycline. Reaction R09197 (oxyQ), as in step 4 of module M00780.
5. 4-Amino-anhydrotetracycline <=> Anhydrotetracycline. Reaction R09191 (oxyT), as in step 5 of module M00780.
6. Anhydrotetracycline <=> 5a,11a-Dehydrotetracycline. Reaction R04060 (oxyS), as in step 6 of module M00780.
7. 5a,11a-Dehydrotetracycline <=> Tetracycline. Reaction R05459 (oxyR), as in step 7 of module M00780.
8. Tetracycline <=> Chlortetracycline. Reaction R11478: Tetracycline + FADH2 + Cl- + Oxygen + H+ <=> Chlortetracycline + FAD + 2 H2O [EC 1.14.19.49]. Catalysed by tetracycline 7-halogenase / FADH2 O2-dependent halogenase (ctcP, cts4, K14257).

Heme biosynthesis, animals and fungi, glycine => heme (module M00868):
1. Glycine <=> 5-Aminolevulinate. Reaction R00830: Succinyl-CoA + Glycine <=> 5-Aminolevulinate + CoA + CO2 [EC 2.3.1.37]. Catalysed by 5-aminolevulinate synthase (ALAS, K00643).
2. 5-Aminolevulinate <=> Porphobilinogen. Reaction R00036 (hemB), as in step 4 of module M00121.
3. Porphobilinogen <=> Hydroxymethylbilane. Reaction R00084 (hemC), as in step 5 of module M00121.
4. Hydroxymethylbilane <=> Uroporphyrinogen III. Reaction R03165 (hemD, cobA-hemD, hemDX), as in step 6 of module M00121.
5. Uroporphyrinogen III <=> Coproporphyrinogen III. Reaction R03197 (hemE), as in step 7 of module M00121.
6. Coproporphyrinogen III <=> Protoporphyrinogen IX. Reaction R03220 (CPOX), as in step 8 of module M00121.
7. Protoporphyrinogen IX <=> Protoporphyrin. Reaction R03222 (PPOX), as in step 9 of module M00121.
8. Protoporphyrin <=> Heme. Reaction R00310 (hemH), as in step 10 of module M00121.

Siroheme biosynthesis, glutamyl-tRNA => siroheme (module M00846):
1. L-Glutamyl-tRNA(Glu) <=> (S)-4-Amino-5-oxopentanoate. Reaction R04109 (hemA), as in step 2 of module M00121.
2. (S)-4-Amino-5-oxopentanoate <=> 5-Aminolevulinate. Reaction R02272 (hemL), as in step 3 of module M00121.
3. 5-Aminolevulinate <=> Porphobilinogen. Reaction R00036 (hemB), as in step 4 of module M00121.
4. Porphobilinogen <=> Hydroxymethylbilane. Reaction R00084 (hemC), as in step 5 of module M00121.
5. Hydroxymethylbilane <=> Uroporphyrinogen III. Reaction R03165 (hemD, cobA-hemD, hemDX), as in step 6 of module M00121.
6. Uroporphyrinogen III <=> Precorrin 2. Reaction R03194: 2 S-Adenosyl-L-methionine + Uroporphyrinogen III <=> 2 S-Adenosyl-L-homocysteine + Precorrin 2 [EC 2.1.1.107]. Catalysed by uroporphyrin-III C-methyltransferase (MET1, K00589); uroporphyrin-III C-methyltransferase / precorrin-2 dehydrogenase / sirohydrochlorin ferrochelatase (cysG, K02302); uroporphyrin-III C-methyltransferase (cobA, K02303); uroporphyrin-III C-methyltransferase (hemX, K02496); uroporphyrinogen III methyltransferase / synthase (cobA-hemD, K13542); uroporphyrinogen III methyltransferase / synthase (hemDX, K13543).
7. Precorrin 2 <=> Sirohydrochlorin. Reaction R03947: Precorrin 2 + NAD+ <=> Sirohydrochlorin + NADH + H+ [EC 1.3.1.76]. Catalysed by uroporphyrin-III C-methyltransferase / precorrin-2 dehydrogenase / sirohydrochlorin ferrochelatase (cysG, K02302); precorrin-2 dehydrogenase / sirohydrochlorin ferrochelatase (MET8, K02304); precorrin-2 dehydrogenase (sirC, K24866).
8. Sirohydrochlorin <=> Siroheme. Reaction R02864: Siroheme + 2 H+ <=> Fe2+ + Sirohydrochlorin [EC 4.99.1.4]. Catalysed by uroporphyrin-III C-methyltransferase / precorrin-2 dehydrogenase / sirohydrochlorin ferrochelatase (cysG, K02302); precorrin-2 dehydrogenase / sirohydrochlorin ferrochelatase (MET8, K02304); sirohydrochlorin ferrochelatase (sirB, K03794).

Pentalenolactone biosynthesis, farnesyl-PP => pentalenolactone (module M00819):
1. trans,trans-Farnesyl diphosphate <=> Pentalenene. Reaction R02305: trans,trans-Farnesyl diphosphate <=> Pentalenene + Diphosphate [EC 4.2.3.7]. Catalysed by pentalenene synthase (ptlA, K12250).
2. Pentalenene <=> Pentalen-13-al. Reaction R09814: Pentalenene + 4 Reduced ferredoxin + 4 H+ + 2 Oxygen <=> Pentalen-13-al + 4 Oxidized ferredoxin + 3 H2O [EC 1.14.15.32]. Catalysed by pentalenene oxygenase (ptlI, CYP183A, K15907).
3. Reaction R11315: Pentalen-13-al <=> 1-Deoxypentalenate.
4. 1-Deoxypentalenate <=> 1-Deoxy-11beta-hydroxypentalenate. Reaction R10157: 1-Deoxypentalenate + 2-Oxoglutarate + Oxygen <=> 1-Deoxy-11beta-hydroxypentalenate + Succinate + CO2 [EC 1.14.11.35]. Catalysed by 1-deoxypentalenic acid 11beta-hydroxylase (pntH, ptlH, K18056).
5. 1-Deoxy-11beta-hydroxypentalenate <=> 1-Deoxy-11-oxopentalenate. Reaction R10156: 1-Deoxy-11beta-hydroxypentalenate + NAD+ <=> 1-Deoxy-11-oxopentalenate + NADH + H+ [EC 1.1.1.340]. Catalysed by 1-deoxy-11beta-hydroxypentalenate dehydrogenase (ptlF, K17747).
6. 1-Deoxy-11-oxopentalenate <=> Pentalenolactone D. Reaction R10154: 1-Deoxy-11-oxopentalenate + NADPH + H+ + Oxygen <=> Pentalenolactone D + NADP+ + H2O [EC 1.14.13.170]. Catalysed by pentalenolactone D synthase (pntE, penE, K18091).
7. Pentalenolactone D <=> Pentalenolactone F. Reaction R10145: Pentalenolactone D + 2 2-Oxoglutarate + 2 Oxygen <=> Pentalenolactone F + 2 Succinate + 2 CO2 + H2O [EC 1.14.11.36]. Catalysed by pentalenolactone F synthase (pntD, penD, K18057).
8. Pentalenolactone F <=> Pentalenolactone. Reaction R10162: Pentalenolactone F + Oxygen + 2 Reduced ferredoxin + 2 H+ <=> Pentalenolactone + 2 Oxidized ferredoxin + 2 H2O [EC 1.14.19.8]. Catalysed by pentalenolactone synthase (penM, pntM, K17476).

Aurachin biosynthesis, anthranilate => aurachin A (module M00848):
1. Anthranilate <=> Anthraniloyl-CoA. Reaction R00982: ATP + Anthranilate + CoA <=> AMP + Diphosphate + Anthraniloyl-CoA [EC 6.2.1.32]. Catalysed by 2-aminobenzoate-CoA ligase (abmG, K08295); anthranilate-CoA ligase (auaEII, K09460); anthranilate-CoA ligase (pqsA, K18000).
2. Anthraniloyl-CoA <=> 2-Methylquinolin-4-ol. Reaction R12049: Anthraniloyl-CoA + 2 Malonyl-CoA <=> 2-Methylquinolin-4-ol + 3 CO2 + 3 CoA [EC 2.3.1.-]. Catalysed by acyl carrier protein (acpP, acpM, K02078); PKS ketosynthase (KS/KS alpha) (auaC, K14245); PKS chain-length factor (CLF/KS beta) (auaD, K14246); anthranilate-CoA-ACP transferase (auaE, K22798).
3. 2-Methylquinolin-4-ol <=> Aurachin D. Reaction R12050: 2-Methylquinolin-4-ol + trans,trans-Farnesyl diphosphate <=> Aurachin D + Diphosphate [EC 2.5.1.-]. Catalysed by 2-methyl-4-hydroxyquinoline prenyltransferase (auaA, K22799).
4. Aurachin D <=> Aurachin C. Reaction R12051: Aurachin D + NADPH + H+ + Oxygen <=> Aurachin C + NADP+ + H2O [EC 1.14.13.-]. Catalysed by aurachin D monooxygenase (auaF, K22800).
5. Aurachin C <=> 4-Hydroxy-2-methyl-3-oxo-4-[(2E,6E)-farnesyl]-3,4-dihydroquinoline 1-oxide. Reaction R11382: Aurachin C + NADH + H+ + Oxygen <=> 4-Hydroxy-2-methyl-3-oxo-4-[(2E,6E)-farnesyl]-3,4-dihydroquinoline 1-oxide + NAD+ + H2O [EC 1.14.13.222]. Catalysed by aurachin C monooxygenase/isomerase (auaG, K21272). Alternatively: Reaction R11383: Aurachin C + NADPH + H+ + Oxygen <=> 4-Hydroxy-2-methyl-3-oxo-4-[(2E,6E)-farnesyl]-3,4-dihydroquinoline 1-oxide + NADP+ + H2O [EC 1.14.13.222]. Catalysed by aurachin C monooxygenase/isomerase (auaG, K21272).
6. 4-Hydroxy-2-methyl-3-oxo-4-[(2E,6E)-farnesyl]-3,4-dihydroquinoline 1-oxide <=> Aurachin B. Reaction R11149: Aurachin B + NAD+ + H2O <=> 4-Hydroxy-2-methyl-3-oxo-4-[(2E,6E)-farnesyl]-3,4-dihydroquinoline 1-oxide + NADH + H+ [EC 1.1.1.394]. Catalysed by aurachin B dehydrogenase (auaH, K21271).
7. Aurachin B <=> Aurachin B epoxide. Reaction R12052: Aurachin B + NADPH + H+ + Oxygen <=> Aurachin B epoxide + NADP+ + H2O [EC 1.14.13.-]. Catalysed by aurachin B monooxygenase (auaJ, K22801). Alternatively: Reaction R12053: Aurachin B + NADH + H+ + Oxygen <=> Aurachin B epoxide + NAD+ + H2O [EC 1.14.13.-]. Catalysed by aurachin B monooxygenase (auaJ, K22801).
8. Reaction R12054: Aurachin B epoxide <=> Aurachin A. Catalysed by aurichin B epoxide hydrolase (auaI, K22802).

Validamycin A biosynthesis, sedoheptulopyranose-7P => validamycin A (module M00815):
1. alpha-D-Sedoheptulopyranose 7-phosphate <=> 2-epi-5-epi-Valiolone. Reaction R10937 (acbC), as in step 1 of module M00814.
2. Reaction R11079: 2-epi-5-epi-Valiolone <=> 5-epi-Valiolone [EC 5.1.3.33]. Catalysed by 2-epi-5-epi-valiolone epimerase (cetB, valD, K20431).
3. 5-epi-Valiolone <=> Valienone. Reaction R11233: 5-epi-Valiolone <=> Valienone + H2O [EC 4.2.1.-]. Catalysed by 5-epi-valiolone dehydratase (valK, K20432).
4. Valienone <=> Valienone 7-phosphate. Reaction R11234: Valienone + ATP <=> Valienone 7-phosphate + ADP [EC 2.7.1.214]. Catalysed by C7-cyclitol 7-kinase (valC, K20433).
5. Reaction R11236: Valienone 7-phosphate <=> Validone 7-phosphate. Catalysed by cyclitol reductase (valN, K20434).
6. Reaction R11238: Validone 7-phosphate <=> Validamine 7-phosphate. Catalysed by validone 7-phosphate aminotransferase (valM, K20435).
7. New starting compound: Validoxylamine A 7'-phosphate <=> Validoxylamine A. Reaction R11240: Validoxylamine A 7'-phosphate + H2O <=> Validoxylamine A + Orthophosphate [EC 3.1.3.101]. Catalysed by validoxylamine A 7'-phosphate phosphatase (vldH, K20437).
8. Validoxylamine A <=> Validamycin A. Reaction R11241: Validoxylamine A + UDP-glucose <=> Validamycin A + UDP [EC 2.4.1.338]. Catalysed by validoxylamine A glucosyltransferase (valG, K20438).

Gibberellin A12 biosynthesis, plants, GAPP => GA12 (module M00927):
1. Geranylgeranyl diphosphate <=> ent-Copalyl diphosphate. Reaction R02068 (ent-copalyl diphosphate synthase, CPS-KS), as in step 1 of module M00929.
2. ent-Copalyl diphosphate <=> ent-Kaurene. Reaction R05092 (ent-kaurene synthase, CPS-KS), as in step 2 of module M00929.
3. ent-Kaurene <=> Kaur-16-en-18-ol. Reaction R06291 (GA3, CYP503), as in step 3 of module M00929.
4. Kaur-16-en-18-ol <=> Kaur-16-en-18-al. Reaction R06292 (GA3, CYP503), as in step 4 of module M00929.
5. Kaur-16-en-18-al <=> Kaur-16-en-18-oic acid. Reaction R06293 (GA3, CYP503), as in step 5 of module M00929.
6. Kaur-16-en-18-oic acid <=> ent-7alpha-Hydroxykaur-16-en-19-oic acid. Reaction R06294 (KAO, P450I), as in step 6 of module M00929.
7. ent-7alpha-Hydroxykaur-16-en-19-oic acid <=> Gibberellin A12 aldehyde. Reaction R06295 (KAO, P450I), as in step 7 of module M00929.
8. Gibberellin A12 aldehyde <=> Gibberellin A12. Reaction R06297: Gibberellin A12 aldehyde + [Reduced NADPH---hemoprotein reductase] + Oxygen <=> Gibberellin A12 + [Oxidized NADPH---hemoprotein reductase] + H2O [EC 1.14.14.107]. Catalysed by ent-kaurenoic acid monooxygenase (KAO, CYP88A, K04123).

Fumagillin biosynthesis, farnesyl-PP => fumagillin (module M00969):
1. trans,trans-Farnesyl diphosphate <=> (+)-exo-beta-Bergamotene. Reaction R13104: trans,trans-Farnesyl diphosphate <=> (+)-exo-beta-Bergamotene + Diphosphate [EC 4.2.3.211]. Catalysed by (+)-exo-beta-bergamotene synthase (AF520, K22569).
2. (+)-exo-beta-Bergamotene <=> 5-Dehydro-6-demethoxyfumagillol. Reaction R13117: (+)-exo-beta-Bergamotene + 2 [Reduced NADPH---hemoprotein reductase] + 3 Oxygen <=> 5-Dehydro-6-demethoxyfumagillol + 2 [Oxidized NADPH---hemoprotein reductase] + 3 H2O [EC 1.14.14.184]. Catalysed by 5-dehydro-6-demethoxyfumagillol synthase (AF510, K21295).
3. 5-Dehydro-6-demethoxyfumagillol <=> 5-Dehydro-6-demethoxy-6-hydroxyfumagillol. Reaction R13122: 5-Dehydro-6-demethoxyfumagillol + 2-Oxoglutarate + Oxygen <=> 5-Dehydro-6-demethoxy-6-hydroxyfumagillol + Succinate + CO2 [EC 1.14.11.82]. Catalysed by 5-dehydro-6-demethoxyfumagillol dioxygenase (AF480, K22570).
4. 5-Dehydro-6-demethoxy-6-hydroxyfumagillol <=> 5-Dehydrofumagillol. Reaction R13123: S-Adenosyl-L-methionine + 5-Dehydro-6-demethoxy-6-hydroxyfumagillol <=> S-Adenosyl-L-homocysteine + 5-Dehydrofumagillol [EC 2.1.1.387]. Catalysed by 5-dehydro-6-demethoxy-6-hydroxyfumagillol O-methyltransferase (AF390-400, fmaD, K22571).
5. 5-Dehydrofumagillol <=> Fumagillol. Reaction R13106: Fumagillol + NADP+ <=> 5-Dehydrofumagillol + NADPH + H+ [EC 1.1.1.437]. Catalysed by 5-dehydrofumagillol 5-reductase (AF490, K22572).
6. New starting compound: Malonyl-CoA <=> Dodecapentaenoyl-[acyl-carrier protein]. Reaction R13145: Acetyl-CoA + 5 Malonyl-CoA + Acyl-carrier protein <=> Dodecapentaenoyl-[acyl-carrier protein] [EC 2.3.1.-]. Catalysed by fumagillin biosynthesis polyketide synthase (AF370, K22573).
7. Fumagillol + Dodecapentaenoyl-[acyl-carrier protein] <=> Prefumagillin. Reaction R13146: Fumagillol + Dodecapentaenoyl-[acyl-carrier protein] <=> Prefumagillin + Acyl-carrier protein. Catalysed by fumagillin biosynthesis transferase (AF380, K22574).
8. Reaction R13147: Prefumagillin <=> Fumagillin. Catalysed by fumagillin biosynthesis monooxygenase (AF470, K22575).

Sanguinarine biosynthesis, (S)-reticuline => sanguinarine (module M00945):
1. (S)-Reticuline <=> (S)-Scoulerine. Reaction R03831 (BBE1), as in step 1 of module M00946.
2. (S)-Scoulerine <=> (S)-Cheilanthifoline. Reaction R03834: (S)-Scoulerine + [Reduced NADPH---hemoprotein reductase] + Oxygen <=> (S)-Cheilanthifoline + [Oxidized NADPH---hemoprotein reductase] + 2 H2O [EC 1.14.19.65]. Catalysed by (S)-cheilanthifoline synthase (CYP719A14, K21070).
3. (S)-Cheilanthifoline <=> Stylopine. Reaction R04690: (S)-Cheilanthifoline + [Reduced NADPH---hemoprotein reductase] + Oxygen <=> Stylopine + [Oxidized NADPH---hemoprotein reductase] + 2 H2O [EC 1.14.19.64]. Catalysed by (S)-stylopine/(S)-canadine/(S)-nandinine synthase (CYP719A1_2_3_13, K13395).
4. Stylopine <=> (S)-cis-N-Methylstylopine. Reaction R04691: Stylopine + S-Adenosyl-L-methionine <=> (S)-cis-N-Methylstylopine + S-Adenosyl-L-homocysteine [EC 2.1.1.122]. Catalysed by (S)-tetrahydroprotoberberine N-methyltransferase (K13396).
5. (S)-cis-N-Methylstylopine <=> Protopine. Reaction R04700: (S)-cis-N-Methylstylopine + [Reduced NADPH---hemoprotein reductase] + Oxygen <=> Protopine + [Oxidized NADPH---hemoprotein reductase] + H2O [EC 1.14.14.97]. Catalysed by methyltetrahydroprotoberberine 14-monooxygenase (CYP82N4, K21692).
6. Protopine <=> 6-Hydroxyprotopine. Reaction R04699: Protopine + [Reduced NADPH---hemoprotein reductase] + Oxygen <=> 6-Hydroxyprotopine + [Oxidized NADPH---hemoprotein reductase] + H2O [EC 1.14.14.98]. Catalysed by protopine 6-monooxygenase (CYP82N2_3, K21693).
7. 6-Hydroxyprotopine => Dihydrosanguinarine. Reaction R04701: 6-Hydroxyprotopine <=> Dihydrosanguinarine + 2 H2O. Non-enzymatic.
8. Dihydrosanguinarine <=> Sanguinarine. Reaction R04703: Dihydrosanguinarine + Oxygen + H+ <=> Sanguinarine + Hydrogen peroxide [EC 1.3.3.8, 1.5.3.12]. Catalysed by tetrahydroprotoberberine oxidase / dihydrobenzophenanthridine oxidase (STOX, DBOX, K22089).

Benzoxazinoid biosynthesis, indoleglycerol phosphate => DIMBOA-glucoside (module M00952):
1. Indoleglycerol phosphate <=> Indole. Reaction R02340: Indoleglycerol phosphate <=> Indole + D-Glyceraldehyde 3-phosphate [EC 4.1.2.8, 4.2.1.20]. Catalysed by tryptophan synthase alpha chain (trpA, K01695); tryptophan synthase beta chain (trpB, K01696); tryptophan synthase beta chain (trpB, K06001); indole-3-glycerol-phosphate lyase (BX1, IGL, K13222).
2. Indole <=> Indolin-2-one. Reaction R07403: Indole + [Reduced NADPH---hemoprotein reductase] + Oxygen <=> Indolin-2-one + [Oxidized NADPH---hemoprotein reductase] + H2O [EC 1.14.14.153]. Catalysed by indole-2-monooxygenase (BX2, CYP71C4, K13223).
3. Indolin-2-one <=> 3-Hydroxyindolin-2-one. Reaction R07421: Indolin-2-one + [Reduced NADPH---hemoprotein reductase] + Oxygen <=> 3-Hydroxyindolin-2-one + [Oxidized NADPH---hemoprotein reductase] + H2O [EC 1.14.14.157]. Catalysed by indolin-2-one monooxygenase (BX3, CYP71C2, K13224).
4. 3-Hydroxyindolin-2-one <=> HBOA. Reaction R07422: 3-Hydroxyindolin-2-one + [Reduced NADPH---hemoprotein reductase] + Oxygen <=> HBOA + [Oxidized NADPH---hemoprotein reductase] + H2O [EC 1.14.14.109]. Catalysed by 3-hydroxyindolin-2-one monooxygenase (BX4, CYP71C1, K13225).
5. HBOA <=> DIBOA. Reaction R07423: HBOA + [Reduced NADPH---hemoprotein reductase] + Oxygen <=> DIBOA + [Oxidized NADPH---hemoprotein reductase] + H2O [EC 1.14.14.110]. Catalysed by 2-hydroxy-1,4-benzoxazin-3-one monooxygenase (BX5, CYP71C3, K13226).
6. DIBOA <=> DIBOA-glucoside. Reaction R07426: UDP-glucose + DIBOA <=> UDP + DIBOA-glucoside [EC 2.4.1.202]. Catalysed by UDP-glucosyltransferase BX8/BX9 (BX8_9, K13227).
7. DIBOA-glucoside <=> TRIBOA-glucoside. Reaction R08972: DIBOA-glucoside + 2-Oxoglutarate + Oxygen <=> TRIBOA-glucoside + Succinate + CO2 [EC 1.14.11.59]. Catalysed by 2,4-dihydroxy-1,4-benzoxazin-3-one-glucoside dioxygenase (BX6, K13229).
8. TRIBOA-glucoside <=> DIMBOA-glucoside. Reaction R08973: S-Adenosyl-L-methionine + TRIBOA-glucoside <=> S-Adenosyl-L-homocysteine + DIMBOA-glucoside [EC 2.1.1.241]. Catalysed by 2,4,7-trihydroxy-1,4-benzoxazin-3-one-glucoside 7-O-methyltransferase (BX7, K13230).

Mugineic acid biosynthesis, methionine => 3-epihydroxymugineic acid (module M00953):
1. L-Methionine <=> S-Adenosyl-L-methionine. Reaction R00177: Orthophosphate + Diphosphate + S-Adenosyl-L-methionine <=> ATP + L-Methionine + H2O [EC 2.5.1.6]. Catalysed by S-adenosylmethionine synthetase (metK, MAT, K00789).
2. S-Adenosyl-L-methionine <=> Nicotianamine. Reaction R00075: 3 S-Adenosyl-L-methionine <=> 3 5'-Methylthioadenosine + Nicotianamine [EC 2.5.1.43]. Catalysed by nicotianamine synthase (NAS, K05953).
3. Nicotianamine <=> 3''-Deamino-3''-oxonicotianamine. Reaction R07277: Nicotianamine + 2-Oxoglutarate <=> 3''-Deamino-3''-oxonicotianamine + L-Glutamate [EC 2.6.1.80]. Catalysed by nicotianamine aminotransferase (NAAT, K14271).
4. 3''-Deamino-3''-oxonicotianamine <=> 2'-Deoxymugineic acid. Reaction R07141: 2'-Deoxymugineic acid + NAD+ <=> 3''-Deamino-3''-oxonicotianamine + NADH + H+ [EC 1.1.1.285]. Catalysed by 3''-deamino-3''-oxonicotianamine reductase (DMAS1, K22374). Alternatively: Reaction R07142: 2'-Deoxymugineic acid + NADP+ <=> 3''-Deamino-3''-oxonicotianamine + NADPH + H+ [EC 1.1.1.285]. Catalysed by 3''-deamino-3''-oxonicotianamine reductase (DMAS1, K22374).
5. 2'-Deoxymugineic acid <=> Mugineic acid. Reaction R07185: 2'-Deoxymugineic acid + 2-Oxoglutarate + Oxygen <=> Mugineic acid + Succinate + CO2 [EC 1.14.11.24]. Catalysed by 2'-deoxymugineic-acid 2'-dioxygenase / mugineic-acid 3-dioxygenase (IDS3_2, K18054).
6. Mugineic acid <=> 3-Epihydroxymugineic acid. Reaction R07186: Mugineic acid + 2-Oxoglutarate + Oxygen <=> 3-Epihydroxymugineic acid + Succinate + CO2 [EC 1.14.11.25]. Catalysed by 2'-deoxymugineic-acid 2'-dioxygenase / mugineic-acid 3-dioxygenase (IDS3_2, K18054).
